# SMO
Organism: Homo sapiens
Protein name: Protein smoothened

Ligands in cell-cell communication lists:
SHH (Sonic hedgehog protein): listed by Baccin 2019 (via LIANA), CellTalkDB, Cellinker (via LIANA), EMBRACE (via LIANA), HPMR (via LIANA), Kirouac 2010 (via LIANA), LRdb, NicheNet v1, NicheNet v2, OmniPath ligrecextra, Ramilowski 2015, connectomeDB2020, iTALK; secreted ligand; literature supported; stimulation; PMID 16867986, 8906787
WNT4 (Protein Wnt-4): listed by CellPhoneDB (via LIANA), CellTalkDB, LIANA consensus, NicheNet v2; PMID 32103204
BMP2 (Bone morphogenetic protein 2): listed by CellPhoneDB (via LIANA), CellTalkDB, LIANA consensus; PMID 32103204
DHH (Desert hedgehog protein): listed by Kirouac 2010 (via LIANA), NicheNet v1, OmniPath ligrecextra; predicted
IHH (Indian hedgehog protein): listed by Kirouac 2010 (via LIANA), NicheNet v1, OmniPath ligrecextra; predicted; stimulation
BOC (Brother of CDO): listed by NicheNet v2
CP (Ceruloplasmin): listed by NicheNet v2
D-Mannose: listed by MetaLinksDB; metabolite binding; score 569
Fluocinonide: listed by MetaLinksDB; metabolite binding; score 800; metabolite activation
L-Fucose: listed by MetaLinksDB; metabolite binding; score 499
Palmitoleic acid: listed by MetaLinksDB; metabolite binding; score 499
Sodium: listed by MetaLinksDB; metabolite binding; score 787
Sulfate: listed by MetaLinksDB; metabolite binding; score 499